Comparative analysis of therapeutic effects between medium cut-off and high flux dialyzers using metabolomics and proteomics: exploratory, prospective study in hemodialysis
Comparative analysis of therapeutic effects between medium cut-off and high flux dialyzers using metabolomics and proteomics: exploratory, prospective study in hemodialysis. Hyo Jin Kim, et al. Sci Rep. 2021;11:17335. PMC8405670, F4

Disease and biological function analysis of the differentially expressed metabolites and proteins using IPA. IPA (QIAGEN Redwood City, CA, USA, http://www.qiagen.com/ingenuity) was used for the integrated analysis of metabolite and protein data. The color of each node (metabolites or proteins) indicates a change in the expression: red (upregulated) and green (downregulated). The edges indicate the predicted relationship between nodes and biological function: orange representing activation, blue representing inhibition, gray representing effect not predicted. The cogwheel and blue cross shapes represent each biological function: orange representing activation, and blue representing inhibition. IPA, ingenuity pathway analysis; GLU, clusterin; FN1, fibronectin 1; HABP2, hyaluronan binding protein 2; IGF2, insulin like growth factor 2; KNG1, kininogen 1; PROS1, protein S; SERPINC1; serpin family C member 1, SERPINF1, serpin family F member 1, CDH5, cadherin 5; LUM, lumican; RBP4, retinol binding protein 4.

Automatic matches of the figure's words to Homo sapiens gene names (unchecked): KNG1, SERPINF1, SERPINC1, LUM, FN1, HABP2, CDH5, PROS1, IGF2, RBP4, CLU
